palmitoyl[protein] hydrolase (type 1) (EC 3.1.2.22): catalytic mechanism

Palmitoyl-protein thioesterase I (PPT1) is a lysosomal enzyme which is implicated in the degredation of lipid modified proteins, removing fatty acid groups from cysteine residues. The accumulation of undisgested substrate when a mutant enzyme is present leads to the formation of neuronal storage bodies that are associated with the clinical symptoms of infantile ceroid lipofuscinosis.
Reference protein: Palmitoyl-protein thioesterase 1, PPT1 (P45478) of Bos taurus (Bovine)
Reaction: S-palmitoyl-L-cysteine residue (CHEBI:74151) + water (CHEBI:15377) => L-cysteine residue (CHEBI:29950) + hydron (CHEBI:15378) + hexadecanoate (CHEBI:7896)

Catalytic residues:
- Gln116 (Gln116 in PDB 1eh5 chain A, CATH 3.40.50.1820), main-N: electrostatic stabiliser
- His289 (His289 in PDB 1eh5 chain A, CATH 3.40.50.1820): electrostatic stabiliser, proton shuttle (general acid/base)
- Asp233 (Asp233 in PDB 1eh5 chain A, CATH 3.40.50.1820): electrostatic stabiliser
- Ser115 (Ser115 in PDB 1eh5 chain A, CATH 3.40.50.1820): covalently attached, electrostatic stabiliser, proton shuttle (general acid/base)
- Met41 (Met41 in PDB 1eh5 chain A, CATH 3.40.50.1820), main-N: electrostatic stabiliser

Mechanism proposal 1 (rating 3 of 3): PPT1 contains a catalytic triad composed of Ser115, His 289 and Asp233. Nucleophilic attack by Ser155 on the carbonyl of the substrate palmitate generates a enzyme-substrate tetrahedral intermediate where the main chain NH components of Met41 and Gln116 acts as hydrogen bond donors to stabilise the intermediate oxyanion. Proton donation and subsequent collapse of the intermediate forms an acyl-enzyme intermediate. This is then attacked by a nucleophilic water molcecule, generating a second anionic intermediate, followed by cleavage of the enzyme-acyl bond to generate the products.
Step 1. 
References: Alpha Beta-Hydrolase Fold Enzymes Structures, Functions and Mechanisms (PMID:12369917); The crystal structure of palmitoyl protein thioesterase 1 and the molecular basis of infantile neuronal ceroid lipofuscinosis (PMID:10781062)
